Regulation of mRNA export through API5 and nuclear FGF2 interaction.
Source: Biofactoid, through Pathway Commons. Organism: Homo sapiens.
Pathway Commons derived these pairs by rule from the database's reactions. Any PMIDs belong to those reactions, and may not test the pair.

Binary relations derived from the pathway's reactions:
Found in complexes with one another: API5, DDX39B, FGF2 [PMID 11075807].
Found in complexes with one another: EIF4E, LRPPRC.
Each of API5, FGF2 interacts with THOC2.
DDX39B interacts with THOC2 [PMID 11979277, 15998806, 17190602, 22939629, 23222130, 26496610 and 3 more].

Genes (6): API5, DDX39B, EIF4E, FGF2, LRPPRC, THOC2